MNXR158981: Metabolism (Formation/Degradation) of IleArgIle

Reaction: 2 L-isoleucine (MNXM728337) + L-arginine (MNXM739527) = Isoleucyl-Arginyl-Isoleucine (MNXM744754) + 2 H2O (WATER)
Mass and charge balanced.
Compounds:
- L-isoleucine (MNXM728337; chebi:58045), C6H13NO2, charge 0, SMILES CC[C@H](C)[C@H]([NH3+])C(=O)[O-]
- L-arginine (MNXM739527; chebi:32682), C6H15N4O2, charge 1, SMILES NC(=[NH2+])NCCC[C@H]([NH3+])C(=O)[O-]
- Isoleucyl-Arginyl-Isoleucine (MNXM744754; biggM:ileargile), C18H37N6O4, charge 1, SMILES CCC(C)[C@@H](N)C(=O)N[C@@H](CCCNC(N)=[NH2+])C(=O)N[C@@H](C(=O)O)C(C)CC
- H2O (WATER; mnx:WATER), H2O, charge 0, SMILES [H]O[H]

The same reaction in each source database:
- BiGG ILEARGILEr (Metabolism (Formation/Degradation) of IleArgIle): L-Arginine + 2 L-Isoleucine = 2 H2O H2O + Isoleucyl-Arginyl-Isoleucine
